UDP-alpha-D-digitoxose (cpd46391) in ModelSEED biochemistry

formula C15H22N2O15P2, charge -2, mass 532.291; SMILES C[C@H]1O[C@H](OP(=O)([O-])OP(=O)([O-])OC[C@H]2O[C@@H](n3ccc(=O)[nH]c3=O)[C@H](O)[C@@H]2O)C[C@H](O)[C@@H]1O; InChIKey XYFYELDRBHTADR-IPCBSVLMSA-L

MetaCyc CPD-22609

Consumed in:
- digitoxigenin didigitoxoside + UDP-alpha-D-digitoxose <=> UDP + H+ + Digitoxin (rxn57081)
- Cerberigenin + UDP-alpha-D-digitoxose <=> UDP + H+ + evatromonoside (rxn58493)
- evatromonoside + UDP-alpha-D-digitoxose <=> UDP + H+ + digitoxigenin didigitoxoside (rxn60495)